Text mining of the figure suggests these Homo sapiens genes: NOTCH1, NKD2, SGK1, NEDD4, NUMB, MDM2, APC, CTNNB1, HRAS, FHIT, CCND1, HEY2, LEF1, MMP7, NRARP, MMP14, MYC

Caption: Graphical representation of the known connections between the Wnt/β-catenin pathway and the Notch1 signaling pathways, according to the knowledge of the current literature. Additional factors, such as SGK1, are also reported. Sources are represented by previous articles []. Genes with CNAs according to the SNP array analysis (gains or losses) in at least two samples from our series of 15 cortisol-secreting ACAs (frequency, ≥13%) are reported in red with an asterisk. NEXT indicates Notch extracellular domain; NICD, Notch intracellular domain.
Paper: Single Nucleotide Polymorphism Microarray Analysis in Cortisol-Secreting Adrenocortical Adenomas Identifies New Candidate Genes and Pathways . Cristina L Ronchi, et al. Neoplasia. 2012 Mar;14(3):206-218. PMC3323898, F5
Pathway figure: Graphical representation of the known connections between the Wnt/Beta-catenin pathway and the Notch1 signaling pathways, according to the knowledge of the current literature
